Reaction: Nogalavinone (MNXM12476) = 1-OH-Nogalamycinone (MNXM13926)
Not balanced or not checked.

The same reaction in each source database:
- KEGG: Nogalavinone <=> 1-OH-Nogalamycinone
- ModelSEED: Nogalavinone = 1-OH-Nogalamycinone

Names: R09330

Source identifiers: KEGG R09330, ModelSEED rxn16171
MetaNetX MNXR112760
